Diminished Global Arginine Bioavailability as a Metabolic Defect in Chronic Systolic Heart Failure
Diminished Global Arginine Bioavailability as a Metabolic Defect in Chronic Systolic Heart Failure. W. H. Wilson Tang, et al. J Card Fail. ;19(2):87-93. PMC3566630, F1

Abbreviations: NOS = nitric oxide synthase

Text mining of the figure suggests these Homo sapiens genes: NOS1, NOS2, NOS3
